Sodium selenite (cpd19649) in ModelSEED biochemistry

formula Na2O3Se, charge 0; SMILES O=[Se]([O-])[O-].[Na+].[Na+]; InChIKey BVTBRVFYZUCAKH-UHFFFAOYSA-L

KEGG C18385

Formed in:
- Sodium selenite [inside] <=> Sodium selenite [outside] (rxn39171)